indigo biosynthesis (MetaCyc pathway)

4 reactions in ModelSEED biochemistry, ordered through shared intermediates.

1. 2 NADH + O2 + indol => 2 NAD + cis-indole-2,3-dihydrodiol
  RXN-9819.c, rxn25857
2. cis-indole-2,3-dihydrodiol => H2O + Indoxyl
  RXN-9818.c, rxn25856
3. O2 + 2 Indoxyl => 2 H2O + cystoceva
  RXN-9820.c, rxn25859
4. NADH + O2 + H+ + indol => NAD + cis-indole-2,3-dihydrodiol
  unnamed reaction, rxn44294

Classes: Secondary Metabolite Biosynthesis